EC 7.2.2.7: ABC-type Fe3+ transporter (BRENDA)

Protein:
- Staphylococcus aureus, Staphylococcus epidermidis, Yersinia pestis, Salmonella enterica subsp. enterica serovar Typhimurium, Dickeya chrysanthemi, Dickeya chrysanthemi 3937, Homo sapiens, Serratia ficaria, Serratia liquefaciens, Serratia marcescens, Serratia marcescens W225, Haemophilus influenzae, Yersinia enterocolitica, Neisseria gonorrhoeae, Neisseria meningitidis, Arabidopsis thaliana, Solanum lycopersicum, Mannheimia haemolytica, Pasteurella multocida [Cockayne 1998, Fetherstone 1999, Janakiraman 2000, Mahe 1995, Allikmets 1999, Angerer 1992, Zimmermann 1989, Bearden 1998, Anderson 2004, Shouldice 2005, Speziali 2006, Anderson 2007, Weaver 2008, Lucena 2006, Roehrig 2007]
- fbpABC mutant incapable of using nonheme iron for growth; Neisseria meningitidis [Khun 1998]
- gene of nucleotide-binding domain expressed in Escherichia coli; Neisseria gonorrhoeae [Lau 2004]

Natural substrates and products:
- ATP + H2O + Fe3+/out -> ADP + phosphate + Fe3+/in; Staphylococcus aureus, Arabidopsis thaliana, Solanum lycopersicum [Cockayne 1998, Lucena 2006]
- ATP + H2O + Fe3+/out -> ADP + phosphate + Fe3+/in (ABC7 is the causal gene of X-linked siderolastic anemia and ataxia); Homo sapiens [Allikmets 1999]
- ATP + H2O + Fe3+/out -> ADP + phosphate + Fe3+/in (SitABCD may play a major role in iron aquisition during infection, the sitABCD operon is induced under iron-deficient conditions in vitro); Salmonella enterica subsp. enterica serovar Typhimurium [Janakiraman 2000]
- ATP + H2O + Fe3+/out -> ADP + phosphate + Fe3+/in (cells with mutations in protein YbtP or protein YbtQ still produce yersiniabactin but are impaired in their ability to grow at 37°C under iron-deficient conditions); Yersinia pestis [Fetherstone 1999]
- ATP + H2O + Fe3+/out -> ADP + phosphate + Fe3+/in (crucial role in periplasmic transport of iron derived from human transferrin, human lactoferrin, and iron chelates); Neisseria meningitidis [Khun 1998]
- ATP + H2O + Fe3+/out -> ADP + phosphate + Fe3+/in (involved in aquisition of organic iron. Mn2+-repression of the transcription from the yfeABCD promoter is Fur dependent); Yersinia pestis [Bearden 1998]
- ATP + H2O + Fe3+/out -> ADP + phosphate + Fe3+/in (may be involved in either siderophore-mediated or transferrin-mediated iron uptake); Staphylococcus epidermidis [Cockayne 1998]
- ATP + H2O + Fe3+/out -> ADP + phosphate + Fe3+/in (proteins YbtP and YbtQ are members of the ABC transporter family and probably function as a heterodimer in the transport of ferri-yersiniabactin); Yersinia pestis [Fetherstone 1999]
- ATP + H2O + Fe3+/out -> ADP + phosphate + Fe3+/in (shuttling of free Fe3+ through the periplasm); Haemophilus influenzae, Neisseria gonorrhoeae, Neisseria meningitidis [Anderson 2007, Weaver 2008]
- ATP + H2O + Fe3+/out -> ADP + phosphate + Fe3+/in (transport of iron(III)-hydroxamates); Staphylococcus aureus [Speziali 2006]

Substrates and products:
- enzyme has high selectivity for trivalent metals, including Ga3+ and Al3+, over divalent metals; Haemophilus influenzae [Anderson 2004]
- gene of nucleotide-binding domain expressed in Escherichia coli has intrinsic ATPase acitivity uncoupled from the iron transport process; Neisseria gonorrhoeae [Lau 2004]
- ATP + H2O + Fe3+/out -> ADP + phosphate + Fe3+/in; Neisseria meningitidis, Staphylococcus epidermidis, Salmonella enterica subsp. enterica serovar Typhimurium, Homo sapiens, Serratia marcescens, Serratia liquefaciens, Serratia ficaria, Serratia marcescens W225, Yersinia pestis, Neisseria gonorrhoeae [Khun 1998, Cockayne 1998, Janakiraman 2000, Allikmets 1999, Angerer 1992, Zimmermann 1989, Bearden 1998, Lau 2004]
- ATP + H2O + Fe3+/out -> ADP + phosphate + Fe3+/in (high specificity for Fe3+); Haemophilus influenzae [Anderson 2004]
- ATP + H2O + Fe3+/out -> ADP + phosphate + Fe3+/in (the ferrisiderophore permease system allows internalization of Fe(III) when supplied to bacterial cells as 59FeCl3 or 59Fe dicitrate via complexation to a second siderophore); Dickeya chrysanthemi, Dickeya chrysanthemi 3937 [Mahe 1995]

Metals and ions:
- Fe3+ (YfuA is able to coordinate a single Fe3+ ion in an octahedral fashion, utilizing five amino acid residues); Yersinia enterocolitica [Shouldice 2005]

Inhibitors (-):
- not inhibitory: carbonyl cyanide m-chlorophenyl hydrazone; Haemophilus influenzae [Anderson 2004]
- amino-oxyacetic acid (the addition of ethylene inhibitors decreases AtIRT1 expression, ethylene could be involved in the regulation of AtIRT1 transcription); Arabidopsis thaliana [Lucena 2006]
- amino-oxyacetic acid (the addition of ethylene inhibitors decreases LeIRT1 expression, ethylene could be involved in the regulation of LeIRT1 transcription); Solanum lycopersicum [Lucena 2006]
- aminoethoxyvinylglycine (the addition of ethylene inhibitors decreases AtIRT1 expression, ethylene could be involved in the regulation of AtIRT1 transcription); Arabidopsis thaliana [Lucena 2006]
- aminoethoxyvinylglycine (the addition of ethylene inhibitors decreases LeIRT1 expression, ethylene could be involved in the regulation of LeIRT1 transcription); Solanum lycopersicum [Lucena 2006]
- Co2+ (the addition of ethylene inhibitors decreases AtIRT1 expression, ethylene could be involved in the regulation of AtIRT1 transcription); Arabidopsis thaliana [Lucena 2006]
- Co2+ (the addition of ethylene inhibitors decreases LeIRT1 expression, ethylene could be involved in the regulation of LeIRT1 transcription); Solanum lycopersicum [Lucena 2006]
- Ga3+; Haemophilus influenzae [Weaver 2008]
- Ga3+ (exhibis toxicity to Escherichia coli expressing the enzyme); Haemophilus influenzae [Anderson 2004]
- gallium; Haemophilus influenzae, Neisseria gonorrhoeae, Neisseria meningitidis [Anderson 2007, Weaver 2008]
- silver thiosulfate (the addition of ethylene inhibitors decreases AtIRT1 expression, ethylene could be involved in the regulation of AtIRT1 transcription); Arabidopsis thaliana [Lucena 2006]
- silver thiosulfate (the addition of ethylene inhibitors decreases LeIRT1 expression, ethylene could be involved in the regulation of LeIRT1 transcription); Solanum lycopersicum [Lucena 2006]
- sodium orthovanadate; Haemophilus influenzae [Anderson 2004]

KM:
- 0.0009 mM for Fe3+ (37°C, wild-type); Haemophilus influenzae [Anderson 2004]
- 0.0012 mM for Fe3+ (37°C, mutant Y196I); Haemophilus influenzae [Anderson 2004]

Localisation:
- cytoplasmic membrane (lipoprotein anchored into cytoplasmic membrane); Staphylococcus aureus, Staphylococcus epidermidis [Cockayne 1998]
- membrane (protein YbtP and protein YbtQ both contain an amino-terminal membrane-spanning domain and a carboxy-terminal ATPase); Yersinia pestis [Fetherstone 1999]
- membrane (the ABC transporter system includes a periplasmic binding protein, YfeA, an ATP-binding protein YfeB and two integral membrane proteins YfeC and YfeD); Yersinia pestis [Bearden 1998]
- membrane (the ferrisiderophore permease complex includes the periplasmic component CbrA, the integral membrane proteins CbrB and CbrC, and the ATP-binding unit CbrD); Dickeya chrysanthemi [Mahe 1995]
- periplasm (the ABC transporter system includes a periplasmic binding protein, YfeA, an ATP-binding protein YfeB and two integral membrane proteins YfeC and YfeD); Yersinia pestis [Bearden 1998]
- periplasm (the ferrisiderophore permease complex includes the periplasmic component CbrA, the integral membrane proteins CbrB and CbrC, and the ATP-binding unit CbrD); Dickeya chrysanthemi [Mahe 1995]

Post-translational modification:
- lipoprotein (anchored into the cytoplasmic membrane by the lipid-modified N-termini); Staphylococcus aureus, Staphylococcus epidermidis [Cockayne 1998]

Variants:
- a Staphylococcus aureus fhuCBG deletion strain is constructed and characterized; Staphylococcus aureus [Speziali 2006]
- E149Q (effect of motif 1 and 2 mutations on transport is measured, remaining transport rate 95%); Haemophilus influenzae [Anderson 2007]
- E164D (mutant in nucleotide-binding domain fbpC, 10fold reduction in specific activity); Neisseria gonorrhoeae [Lau 2004]
- F162L (effect of motif 1 and 2 mutations on transport is measured, remaining transport rate 104%); Haemophilus influenzae [Anderson 2007]
- G155A (effect of motif 1 and 2 mutations on transport is measured, remaining transport rate 76%); Haemophilus influenzae [Anderson 2007]
- G155E (effect of motif 1 and 2 mutations on transport is measured, remaining transport rate 111%); Haemophilus influenzae [Anderson 2007]
- G155V (effect of motif 1 and 2 mutations on transport is measured, remaining transport rate 88%); Haemophilus influenzae [Anderson 2007]
- G418A (effect of motif 1 and 2 mutations on transport is measured, remaining transport rate 38%); Haemophilus influenzae [Anderson 2007]
- I174F (effect of permease mutaion on transport is measured, remaining transport rate 27%); Haemophilus influenzae [Anderson 2007]
- I174N (effect of permease mutaion on transport is measured, remaining transport rate 89%); Haemophilus influenzae [Anderson 2007]
- I174N/S475I (effect of permease mutaion on transport is measured, remaining transport rate 9%); Haemophilus influenzae [Anderson 2007]
- I383N (effect of permease mutaion on transport is measured, remaining transport rate 100%); Haemophilus influenzae [Anderson 2007]
- I497V (effect of permease mutaion on transport is measured, remaining transport rate 100%); Haemophilus influenzae [Anderson 2007]
- K42N (FhuC mutant); Staphylococcus aureus [Speziali 2006]
- L154D (effect of motif 1 and 2 mutations on transport is measured, remaining transport rate 35%); Haemophilus influenzae [Anderson 2007]
- L417D (effect of motif 1 and 2 mutations on transport is measured, remaining transport rate 5%); Haemophilus influenzae [Anderson 2007]
- P168A (effect of motif 1 and 2 mutations on transport is measured, remaining transport rate 116%); Haemophilus influenzae [Anderson 2007]
- S146Y (effect of permease mutaion on transport is measured, remaining transport rate 18%); Haemophilus influenzae [Anderson 2007]
- S153A (effect of motif 1 and 2 mutations on transport is measured, remaining transport rate 112%); Haemophilus influenzae [Anderson 2007]
- S475I (effect of permease mutaion on transport is measured, remaining transport rate 12%); Haemophilus influenzae [Anderson 2007]
- V497I (effect of permease mutaion on transport is measured, remaining transport rate 23%); Haemophilus influenzae [Anderson 2007]
- Y196I (mutation in periplasmic biding protein, FbpA, greatly diminishes iron binding affinity, but has about 35% of wild-type transport activity); Haemophilus influenzae [Anderson 2004]

Subunits:
- polypeptides of 18000 Da, 29500 Da, 32000 Da and 33000 Da are encoded by the yfe locus; Yersinia pestis [Bearden 1998]
- protein YbtP and YbtQ are members of the ABC transporter family and probably function as a heterodimer in the transport of ferri-yersiniabactin. Both YbtP and YbtQ contain the permease and the ATP-binding domain fused into a single protein; Yersinia pestis [Fetherstone 1999]
- the ferrisiderophore permease complex includes the periplasmic component CbrA, the integral membrane proteins CbrB and CbrC, and the ATP-binding unit CbrD; Dickeya chrysanthemi [Mahe 1995]
- x * 32000, SDS-PAGE; Staphylococcus aureus, Staphylococcus epidermidis [Cockayne 1998]
- x * 40000, SDS-PAGE; Staphylococcus aureus [Cockayne 1998]

Molecular weight:
- 32000 Da (x * 32000, SDS-PAGE); Staphylococcus aureus, Staphylococcus epidermidis [Cockayne 1998]
- 34000 Da (FbpA); Haemophilus influenzae, Neisseria gonorrhoeae, Neisseria meningitidis [Weaver 2008]
- 40000 Da (x * 40000, SDS-PAGE); Staphylococcus aureus [Cockayne 1998]

Temperature optimum:
- 37 °C (radio-labeled iron transport assay); Haemophilus influenzae [Anderson 2007]

Crystal structure:
- 1.8 A structure of iron-free SfuA; Serratia marcescens [Shouldice 2005]
- 1.8 A structure of iron-loaded YfuA; Yersinia enterocolitica [Shouldice 2005]

Cloning:
- ABC7 gene; Homo sapiens [Allikmets 1999]
- complementing plasmids are constructed, a FhuC K42N mutant is constructed; Staphylococcus aureus [Speziali 2006]
- expression in Escherichia coli; Serratia marcescens, Yersinia enterocolitica [Angerer 1992, Zimmermann 1989, Shouldice 2005]
- for expression in Escherichia coli cells; Haemophilus influenzae [Anderson 2007]
- the FbpA gene from Neisseria gonorrhoeae strain F62 is cloned for expression of the protein in Escherichia coli cells; Neisseria gonorrhoeae [Weaver 2008]

Purification:
- apo-FbpA is purified by cetyltrimethylammonium bromide extraction and by using a carboxymethyl Sepharose column; Neisseria gonorrhoeae [Weaver 2008]

Names used:
- AtIRT1; Arabidopsis thaliana [Lucena 2006]
- fbpABC; Neisseria gonorrhoeae [Lau 2004]
- Fe3+transporting ATPase; Staphylococcus aureus, Haemophilus influenzae, Neisseria gonorrhoeae, Neisseria meningitidis, Arabidopsis thaliana, Solanum lycopersicum, Mannheimia haemolytica, Pasteurella multocida [Speziali 2006, Anderson 2007, Weaver 2008, Lucena 2006, Roehrig 2007]
- FhuCBG; Staphylococcus aureus [Speziali 2006]
- hFbpABC transporter; Haemophilus influenzae, Neisseria gonorrhoeae, Neisseria meningitidis [Anderson 2004, Anderson 2007, Weaver 2008]
- IRT1; Arabidopsis thaliana, Solanum lycopersicum [Lucena 2006]
- LeIRT1; Solanum lycopersicum [Lucena 2006]
- SfuA; Serratia marcescens [Shouldice 2005]
- yfeABCD ABC-type transporter; Mannheimia haemolytica, Pasteurella multocida [Roehrig 2007]
- YfuA; Yersinia enterocolitica [Shouldice 2005]

References:
[Khun 1998] Khun, H.H.; Kirby, S.D.; Lee, B.C. A Neisseria meningitidis fbpABC mutants is incapable of using nonheme iron for growth (1998), Infect. Immun., 66, 2330-2336.
[Cockayne 1998] Cockayne, A.; Hill, P.J.; Powell, N.B.L.; Bishop, K.; Sims, C.; Williams, P. Molecular cloning of a 32-kilodalton lipoprotein component of a novel iron-regulated Staphylococcus epidermidis ABC transporter (1998), Infect. Immun., 66, 3767-3774.
[Fetherstone 1999] Fetherstone, J.D.; Bertolino, V.J.; Perry, R.D. YbtP and YbtQ: two ABC transporters required for iron uptake in Yersinia pestis (1999), Mol. Microbiol., 32, 289-299.
[Janakiraman 2000] Janakiraman, A.; Slauch, J.M. The putative iron transport system SitABCD encoded on SPI1 is required for full virulence of Salmonella typhimurium (2000), Mol. Microbiol., 35, 1146-1155.
[Mahe 1995] Mahe, B.; Masclaux, C.; Rauscher, L.; Enard, C.; Expert, D. Differential expression of two siderophore-dependent iron-acquisition pathways in Erwinia chrysanthemi 3937: characterization of a novel ferrisiderophore permease of the ABC transporter family (1995), Mol. Microbiol., 18, 33-43.
[Allikmets 1999] Allikmets, R.; Raskind, W.H.; Hutchinson, A.; Schueck, N.D.; Dean, M.; Koeller, D.M. Mutation of a putative mitochondrial iron transporter gene (ABC7) in X-linked sideroblastic anemia and ataxia (XLSA/A) (1999), Hum. Mol. Genet., 8, 743-749.
[Angerer 1992] Angerer, A.; Klupp, B.; Braun, V. Iron transporter systems of Serratia marcescens (1992), J. Bacteriol., 174, 1378-1387.
[Zimmermann 1989] Zimmermann, L.; Angerer, A.; Braun, V. Mechanistically novel iron(III) transport system in Serratia marcescens (1989), J. Bacteriol., 171, 238-243.
[Bearden 1998] Bearden, S.W.; Staggs, T.M.; Perry, R.D. An ABC transporter system of Yersinia pestis allows utilization of chelated iron by Escherichia coli SAB11 (1998), J. Bacteriol., 180, 1135-1147.
[Lau 2004] Lau, G.H.Y.; MacGillivray, R.T.A.; Murphy, M.E.P. Characterization of a nucleotide-binding domain associated with neisserial iron transport (2004), J. Bacteriol., 186, 3266-3269.
[Anderson 2004] Anderson, D.S.; Adhikari, P.; Nowalk, A.J.; Chen, C.Y.; Mietzner, T.A. The hFbpABC transporter from Haemophilus influenzae functions as a binding-protein-dependent ABC transporter with high specificity and affinity for ferric iron (2004), J. Bacteriol., 186, 6220-6229.
[Shouldice 2005] Shouldice, S.R.; McRee, D.E.; Dougan, D.R.; Tari, L.W.; Schryvers, A.B. Novel anion-independent iron coordination by members of a third class of bacterial periplasmic ferric ion-binding proteins (2005), J. Biol. Chem., 280, 5820-5827.
[Speziali 2006] Speziali, C.D.; Dale, S.E.; Henderson, J.A.; Vines, E.D.; Heinrichs, D.E. Requirement of Staphylococcus aureus ATP-binding cassette-ATPase FhuC for iron-restricted growth and evidence that it functions with more than one iron transporter (2006), J. Bacteriol., 188, 2048-2055.
[Anderson 2007] Anderson, D.S.; Adhikari, P.; Weaver, K.D.; Crumbliss, A.L.; Mietzner, T.A. The Haemophilus influenzae hFbpABC Fe3+ transporter: analysis of the membrane permease and development of a gallium-based screen for mutants (2007), J. Bacteriol., 189, 5130-5141.
[Weaver 2008] Weaver, K.D.; Heymann, J.J.; Mehta, A.; Roulhac, P.L.; Anderson, D.S.; Nowalk, A.J.; Adhikari, P.; Mietzner, T.A.; Fitzgerald, M.C.; Crumbliss, A.L. Ga(3+) as a mechanistic probe in Fe(3+) transport - characterization of Ga (3+) interaction with FbpA (2008), J. Biol. Inorg. Chem., 13, 887-898.
[Lucena 2006] Lucena, C.; Waters, B.M.; Romera, F.J.; Garcia, M.J.; Morales, M.; Alcantara, E.; Perez-Vicente, R. Ethylene could influence ferric reductase, iron transporter, and H+-ATPase gene expression by affecting FER (or FER-like) gene activity (2006), J. Exp. Bot., 57, 4145-4154.
[Roehrig 2007] Roehrig, S.C.; Tran, H.Q.; Spehr, V.; Gunkel, N.; Selzer, P.M.; Ullrich, H.J. The response of Mannheimia haemolytica to iron limitation: implications for the acquisition of iron in the bovine lung (2007), Vet. Microbiol., 121, 316-329.